MNXR164229: reaction in the MetaNetX namespace

Reaction: L-dehydroascorbate (MNXM1108063) + Diatoxanthin (MNXM50387) + H2O (WATER) = Diadinoxanthin (MNXM50314) + L-ascorbate (MNXM727871)
Mass and charge balanced.
EC numbers: 1.23.5

The same reaction in each source database:
- MetaCyc RXN-19200: diadinoxanthin + L-ascorbate => diatoxanthin + dehydroascorbate + H2O
